CLEC7A (C-type lectin domain family 7, member A)
Signalling relations curated in SPIKE. Organism: Homo sapiens.

- Upstream: STAT6 activates (+) CLEC7A by transcription regulation [Murray 2007, PMID 17312100]